adenosine diphosphate-ferric chelate
Bos taurus, Comparative Toxicogenomics Database, MeSH C029936

Effects on cell and tissue processes:
- 1-Methyl-4-phenylpyridinium promotes the reaction [[NAD co-treated with adenosine diphosphate-ferric chelate] results in increased membrane lipid catabolic process], in Submitochondrial Particles (PMID 7774132)
- [NAD co-treated with adenosine diphosphate-ferric chelate] results in increased membrane lipid catabolic process, in Submitochondrial Particles (PMID 7774132)
- [NADP co-treated with adenosine diphosphate-ferric chelate] results in increased membrane lipid catabolic process, in Submitochondrial Particles (PMID 7774132)
